Reaction: hexadecanoyl-CoA = R group 1 Coenzyme A
Not balanced or not checked.

The same reaction in each source database:
- BiGG: R group 1 Coenzyme A = Palmitoyl-CoA (n-C16:0CoA)

Names: R group artificial flux

Source identifiers: BiGG ARTFR11_cho
MetaNetX MNXR95970
